Organism: Homo sapiens

Regulation collected from pathway and interaction resources:
NR1I2 (Nuclear receptor subfamily 1 group I member 2) induces transcription of [this gene product] [HTRI, HTRIdb, DoRothEA confidence D; PMID 19129222]
STAT6 (Signal transducer and activator of transcription 6) regulates transcription of [this gene product] [PAZAR; PMID 21828071]
Binding partners, no direction known: CUL2 [HINT, InnateDB; PMID 15601820, 33961781, 34700328]; ELOC [HINT, InnateDB; PMID 15601820, 34700328]; TNFRSF9 [HPRD, Lit-BM-17; PMID 11804328]

Intercellular roles and location: intracellular

Target: LRR1
Identifier: Q96L50
Protein name: Leucine-rich repeat protein 1